MNXR96316: Bis-molybdopterin guanine dinucleotide synthase

Reaction: GTP + Bis-molybdopterin mono-guanine dinucleotide = diphosphate + Bis-molybdopterin guanine dinucleotide
Not balanced or not checked.
Compounds:
- GTP (MNXM1103553; chebi:37565), C10H12N5O14P3, charge -4, SMILES NC1=NC2=C(N=CN2[C@@H]2O[C@H](COP(=O)([O-])OP(=O)([O-])OP(=O)([O-])[O-])[C@@H](O)[C@H]2O)C(=O)N1
- Bis-molybdopterin mono-guanine dinucleotide (MNXM148110; biggM:bmoco1gdp)
- diphosphate (MNXM11; chebi:33019), HO7P2, charge -3, SMILES [H]OP(=O)([O-])OP(=O)([O-])[O-]
- Bis-molybdopterin guanine dinucleotide (MNXM147054; biggM:bmocogdp)

The same reaction in each source database:
- BiGG BMOGDS2 (Bis-molybdopterin guanine dinucleotide synthase): Bis-molybdopterin guanine dinucleotide + Diphosphate = Bis-molybdopterin mono-guanine dinucleotide + GTP C10H12N5O14P3 + H+
